MNXR179783: R_sn_Glycerol_3_phosphate_oxygen_2_oxidoreductase

Reaction: sn-glycerol 3-phosphate + 2 O2 = H2O2 + dihydroxyacetone phosphate
Not balanced or not checked.
Compounds:
- sn-glycerol 3-phosphate (MNXM66; chebi:57597), C3H7O6P, charge -2, SMILES O=P([O-])([O-])OC[C@H](O)CO
- O2 (MNXM735438; chebi:15379), O2, charge 0, SMILES O=O
- H2O2 (MNXM732620; chebi:16240), H2O2, charge 0, SMILES [H]OO[H]
- dihydroxyacetone phosphate (MNXM77; chebi:57642), C3H5O6P, charge -2, SMILES O=C(CO)COP(=O)([O-])[O-]

The same reaction in each source database:
- ModelSEED rxn31405 (R_sn_Glycerol_3_phosphate_oxygen_2_oxidoreductase; R_R00846_c): 2 O2 + Glycerol-3-phosphate = H2O2 + Glycerone-phosphate
